Biosynthesis of Hibarimicin B in actinomyces  Gram-positive bacteria  Microbispora rosea 

Organism: actinomyces  Gram-positive bacteria  Microbispora rosea  (NCBI taxon 58117)
Biosynthetic class: PKS, Type II aromatic
Locus: GCA_014647835.1. Evidence linking the locus to the compound: Heterologous expression [url:https://www.sciencedirect.com/science/article/pii/S2095809924000572?via%3Dihub]
Annotation: completeness complete, quality high, entry retired (Invalid locus information GCA_014647835.1).

Compounds
Hibarimicin B: C85H112O37, 1724.6882 Da; SMILES CCCC1(C(C(C(C2C1(C(=O)C3=C(C2)C=C4C(=C3O)C(=C(C(=C4OC)OC)C5=C(C(=O)C6=C(C5=O)C(=C7C(=C6O)C8C9C(C(C(C(C9(C7=O)O)(O8)CCC)O[C@H]1CC[C@@H]([C@H](O1)C)O[C@@H]1CC[C@@]([C@H](O1)C)(C(=O)C)O)O)OC1C[C@H]([C@H]([C@@H](O1)C)O)O)O)OC)O)O)O[C@H]1C[C@H]([C@H]([C@@H](O1)C)O)O)O)O[C@H]1CC[C@@H]([C@H](O1)C)O[C@@H]1CC[C@@]([C@H](O1)C)(C(=O)C)O)O; bioactivity: antitumor; structure evidence: Experimental values match with authentic standard [url:https://www.sciencedirect.com/science/article/pii/s2095809924000572?via%3dihub]; database ids npatlas:NPA003187

Enzyme order: C5/C4/O6+M2/O7+M3/HbmD => Hibarimicin B (CCCC1(C(C(C(C2C1(C(=O)C3=C(C4=C(C=C3C2)C(=C(C(=C4O)C5=C(C(=O)C6=C(C7=C(C(=C6C5=O)O)C(=O)C8(C9C7OC8(C(C(C9OC1C[C@H]([C@H]([C@@H](O1)C)O)O)O)O[C@H]1CC[C@@H]([C@H](O1)C)O[C@@H]1CC[C@@]([C@H](O1)C)(C(=O)C)O)CCC)O)O)OC)OC)OC)O)O)O[C@H]1C[C@H]([C@H]([C@@H](O1)C)O)O)O)O[C@H]1CC[C@@H]([C@H](O1)C)O[C@@H]1CC[C@@]([C@H](O1)C)(C(=O)C)O)O) [url:https://pubchem.ncbi.nlm.nih.gov/compound/hibarimicin-b#section=inchikey]

References: url:https://www.sciencedirect.com/science/article/pii/S2095809924000572?via%3Dihub, url:https://pubchem.ncbi.nlm.nih.gov/compound/hibarimicin-b#section=inchikey, url:https://www.sciencedirect.com/science/article/pii/s2095809924000572?via%3dihub